Micafungin
Mus musculus, Comparative Toxicogenomics Database, MeSH D000077551

Interactions in context:
- Micafungin inhibits the reaction [Doxorubicin results in increased activity of CASP3 protein] (PMID 39089415)
- Micafungin inhibits the reaction [Doxorubicin promotes the reaction [MALT1 protein binds to NFE2L2 protein]] (PMID 39089415)
- Micafungin inhibits the reaction [Doxorubicin results in increased expression of MALT1 protein] (PMID 39089415)
- Micafungin inhibits the reaction [Doxorubicin results in decreased expression of NFE2L2 protein] (PMID 39089415)
- Micafungin inhibits the reaction [Doxorubicin results in increased ubiquitination of NFE2L2 protein] (PMID 39089415)

Effects on cell and tissue processes:
- Micafungin inhibits the reaction [Doxorubicin results in increased apoptotic process], in Myocardium (PMID 39089415)
- Micafungin inhibits the reaction [[Doxorubicin affects ATP metabolic process] which results in decreased abundance of Adenosine Triphosphate], in Myocardium, Mitochondria (PMID 39089415)
- Micafungin inhibits the reaction [Doxorubicin results in increased creatine kinase activity], in Serum (PMID 39089415)
- Micafungin inhibits the reaction [Doxorubicin results in decreased glutathione peroxidase activity], in Myocardium (PMID 39089415)
- Micafungin inhibits the reaction [Doxorubicin results in increased lactate dehydrogenase activity], in Serum (PMID 39089415)
- Micafungin inhibits the reaction [[Doxorubicin affects regulation of mitochondrial membrane potential] which results in increased mitochondrial depolarization], in Myocardium, Mitochondria (PMID 39089415)
- Micafungin inhibits the reaction [Doxorubicin results in increased mitochondrial depolarization], in Myocardium, Mitochondria (PMID 39089415)
- Micafungin inhibits the reaction [Doxorubicin results in increased necrotic cell death], in Myocardium (PMID 39089415)
- Micafungin inhibits the reaction [[Doxorubicin results in increased protein K48-linked ubiquitination] which results in increased ubiquitination of NFE2L2 protein], in Heart (PMID 39089415)
- Micafungin inhibits the reaction [Doxorubicin affects regulation of mitochondrial membrane potential], in Myocardium, Mitochondria (PMID 39089415)
- Micafungin inhibits the reaction [Doxorubicin results in decreased superoxide dismutase activity], in Myocardium (PMID 39089415)
